Organism: Dehalococcoides mccartyi (strain CBDB1)

Sub-pathway: CoA from (R)-pantothenate
Step 1 of 5: Type III pantothenate kinase, gene coaX (cbdbA381), UniProt Q3ZZH1, EC 2.7.1.33
  (R)-pantothenate + ATP = (R)-4'-phosphopantothenate + ADP + H(+) [RHEA:16373]
  Cofactors: NH4(+), K(+)
  Location: Cytoplasm
  Evidence for the pathway: by sequence model
Step 4 of 5: Phosphopantetheine adenylyltransferase, gene coaD (cbdbA197), UniProt Q3ZWQ5, EC 2.7.7.3
  (R)-4'-phosphopantetheine + ATP + H(+) = 3'-dephospho-CoA + diphosphate [RHEA:19801]
  Cofactors: Mg(2+)
  Location: Cytoplasm
  Evidence for the pathway: by sequence model
Step 5 of 5: Dephospho-CoA kinase, gene coaE (cbdbA1268), UniProt Q3ZYN7, EC 2.7.1.24
  3'-dephospho-CoA + ATP = ADP + CoA + H(+) [RHEA:18245]
  Location: Cytoplasm
  Function: Catalyzes the phosphorylation of the 3'-hydroxyl group of dephosphocoenzyme A to form coenzyme A.
  Evidence for the pathway: by sequence model

Pathway: coenzyme A biosynthesis (cofactor biosynthesis) in Dehalococcoides mccartyi (strain CBDB1).
